C16orf46
Organism: Homo sapiens
Identifier: Q6P387
Protein name: Uncharacterized protein C16orf46

Regulation collected from pathway and interaction resources:
AR (Androgen receptor) regulates transcription of C16orf46 [HTRIdb; PMID 20610535]
E2F4 (Transcription factor E2F4) regulates transcription of C16orf46 [HTRIdb; PMID 17531812]

Intercellular roles and location: intracellular